iND750: Glycerolipid Metabolism
Organism: Saccharomyces cerevisiae S288C
9 reactions and 10 genes.

1. Alcohol dehydrogenase  glycerol  NADP, EC 1.1.1.372, 1.1.1.72, 1.1.1.21, 1.1.1.2
   D-Glyceraldehyde + H+ + NADPH → Glycerol + NADP+  (cytosol)
   Genes: GRE3 [YHR104W]
   Rhea 23594, 23595; KEGG R01041; MetaNetX MNXR95711

2. Glycerol kinase, EC 2.7.1.30
   ATP + Glycerol → ADP + Glycerol 3-phosphate + H+  (cytosol)
   Genes: GUT1 [YHL032C]
   Rhea 21644, 21645; KEGG R00847; MetaNetX MNXR100348

3. Glycerol-3-phosphatase, EC 3.1.3.2, 3.1.3.21
   Glycerol 3-phosphate + H2O → Glycerol + Phosphate  (cytosol)
   Genes: GPP1 [YIL053W] or GPP2 [YER062C]
   KEGG R00841; MetaNetX MNXR99894

4. Alcohol dehydrogenase  reverse rxn  acetaldehyde   ethanol   mitochondrial, EC 1.1.1.71, 1.1.1.1
   Acetaldehyde + H+ + NADH ⇌ Ethanol + NAD+  (mitochondria)
   Genes: ADH3 [YMR083W]
   Rhea 25292, 25290; KEGG R00754; MetaNetX MNXR95725

5. Dihydroxyacetone kinase, EC 2.7.1.29
   ATP + Dihydroxyacetone → ADP + Dihydroxyacetone phosphate + H+  (cytosol)
   Genes: DAK1 [YML070W] or DAK2 [YFL053W]
   Rhea 15776, 15774; KEGG R01011; MetaNetX MNXR97361

6. Glycerol 3 phosphate dehydrogenase  NAD, EC 1.1.1.8, 1.1.1.94
   Dihydroxyacetone phosphate + H+ + NADH → Glycerol 3-phosphate + NAD+  (cytosol)
   Genes: GPD1 [YDL022W]
   Rhea 11092, 11093; KEGG R00842; MetaNetX MNXR99876

7. Triglycerol synthesis
   0.01 1 2 Diacylglycerol yeast specific + 0.02 Decanoyl-CoA (n-C10:0CoA) + 0.06 Dodecanoyl-CoA (n-C12:0CoA) + 0.17 Hexadecenoyl-CoA (n-C16:1CoA) + 0.09 Octadecynoyl CoA n C182CoA + 0.24 Octadecenoyl-CoA (n-C18:1CoA) + 0.27 Palmitoyl-CoA (n-C16:0CoA) + 0.05 Stearoyl-CoA (n-C18:0CoA) + 0.1 Tetradecanoyl-CoA (n-C14:0CoA) → CoA + 0.01 Triglyceride yeast specific  (cytosol)
   MetaNetX MNXR143417

8. Glycerol 3 phosphate dehydrogenase  NAD   mitochondrial, EC 1.1.1.8, 1.1.1.94
   Dihydroxyacetone phosphate + H+ + NADH → Glycerol 3-phosphate + NAD+  (mitochondria)
   Genes: GPD2 [YOL059W]
   Rhea 11092, 11093; KEGG R00842; MetaNetX MNXR99876

9. Glycerol 3 phosphate dehydrogenase  FAD   mitochondrial, EC 1.1.99.5, 1.1.5.3
   FAD + Glycerol 3-phosphate → Dihydroxyacetone phosphate + FADH2  (mitochondria)
   Genes: GUT2 [YIL155C]
   Rhea 31283, 31285; KEGG R00848; MetaNetX MNXR99875

Genes: GRE3, ADH3, DAK1, DAK2, GPD1, GPD2, GUT2, GPP1, GPP2, GUT1